Alpha-ribazole biosynthesis in Mycobacterium bovis (strain BCG / Pasteur 1173P2)

Class: Nucleoside biosynthesis

Sub-pathway: alpha-ribazole from 5,6-dimethylbenzimidazole
Step 1 of 2: Nicotinate-nucleotide--dimethylbenzimidazole phosphoribosyltransferase, gene cobT (BCG_2223), UniProt A1KKP9, EC 2.4.2.21
  5,6-dimethylbenzimidazole + nicotinate beta-D-ribonucleotide = alpha-ribazole 5'-phosphate + nicotinate + H(+) [RHEA:11196]
  Function: Catalyzes the synthesis of alpha-ribazole-5'-phosphate from nicotinate mononucleotide (NAMN) and 5,6-dimethylbenzimidazole (DMB).
  Evidence for the pathway: by sequence model
